Phenylalanine, tyrosine and tryptophan biosynthesis - Homo sapiens (human)
KEGG pathway hsa00400
Organism: Homo sapiens (human) (Eukaryotes > Animals > Mammals > Primates)
Class: Metabolism > Amino acid metabolism

Reactions:
* Phenylpyruvate <=> L-Phenylalanine. L-Phenylalanine + 2-Oxoglutarate <=> Phenylpyruvate + L-Glutamate (R00694, EC 2.6.1.1, 2.6.1.5). Catalysed by tyrosine aminotransferase: TAT (6898); aspartate aminotransferase, cytoplasmic: GOT1L1 (137362), GOT1 (2805); aspartate aminotransferase, mitochondrial: GOT2 (2806).
* 3-(4-Hydroxyphenyl)pyruvate <=> L-Tyrosine. L-Tyrosine + 2-Oxoglutarate <=> 3-(4-Hydroxyphenyl)pyruvate + L-Glutamate (R00734, EC 2.6.1.1, 2.6.1.5). Catalysed by tyrosine aminotransferase: TAT; aspartate aminotransferase, cytoplasmic: GOT1L1, GOT1; aspartate aminotransferase, mitochondrial: GOT2.
* L-Phenylalanine => Phenylpyruvate. L-Phenylalanine + H2O + Oxygen <=> Phenylpyruvate + Ammonia + Hydrogen peroxide (R00689, EC 1.4.3.2). Catalysed by L-amino-acid oxidase: IL4I1 (259307).
* L-Phenylalanine => L-Tyrosine. Tetrahydrobiopterin + L-Phenylalanine + Oxygen <=> Dihydrobiopterin + L-Tyrosine + H2O (R01795, EC 1.14.16.1). Catalysed by phenylalanine-4-hydroxylase: PAH (5053).
* L-Tyrosine => 3-(4-Hydroxyphenyl)pyruvate. L-Tyrosine + H2O + Oxygen <=> 3-(4-Hydroxyphenyl)pyruvate + Ammonia + Hydrogen peroxide (R00729, EC 1.4.3.2). Catalysed by L-amino-acid oxidase: IL4I1.

Compounds on the reference map, across all species:
Phosphoenolpyruvate; L-Tryptophan; L-Phenylalanine; L-Tyrosine; Anthranilate; 5-Phospho-alpha-D-ribose 1-diphosphate; Phenylpyruvate; 3,4-Dihydroxybenzoate; Chorismate; Prephenate; D-Erythrose 4-phosphate; Quinate; D-Fructose 1,6-bisphosphate; L-Aspartate 4-semialdehyde; Indole; Shikimate; 3-Hydroxybenzoate; L-Arogenate; 3-Dehydroquinate; D-Fructose 1-phosphate; 3-(4-Hydroxyphenyl)pyruvate; 5-O-(1-Carboxyvinyl)-3-phosphoshikimate; 1-(2-Carboxyphenylamino)-1-deoxy-D-ribulose 5-phosphate; 3-Dehydroshikimate; Shikimate 3-phosphate; Indoleglycerol phosphate; N-(5-Phospho-D-ribosyl)anthranilate; 2-Dehydro-3-deoxy-D-arabino-heptonate 7-phosphate; 6-Deoxy-5-ketofructose 1-phosphate; 2-Amino-3,7-dideoxy-D-threo-hept-6-ulosonic acid; L-Homophenylalanine; 2-Oxo-4-phenylbutyric acid; 2-Benzylmalic acid; 3-Benzylmalic acid; (4R,5R)-4,5-Dihydroxycyclohexa-1(6),2-diene-1-carboxylate

Network elements:
* Tyrosine biosynthesis (N00700): Phe+BH4 -- PAH -> Tyr+BH4OH

Drugs:
* Pegvaliase (INN)

Related pathways:
* Glycolysis / Gluconeogenesis; Pentose phosphate pathway; Ubiquinone and other terpenoid-quinone biosynthesis; Tyrosine metabolism; Phenylalanine metabolism; Tryptophan metabolism; Folate biosynthesis
